Polypeptide chain elongation in Salmonella agona (strain SL483)

Class: Protein biosynthesis

Member: Elongation factor P, gene efp (SeAg_B4612), UniProt B5F2L4
  Location: Cytoplasm
  Function: Involved in peptide bond synthesis. Alleviates ribosome stalling that occurs when 3 or more consecutive Pro residues or the sequence PPG is present in a protein, possibly by augmenting the peptidyl transferase activity of the ribosome. Modification of Lys-34 is required for alleviation.
  Evidence for the pathway: by sequence model
